Reaction: NADH + H(+) + 2,3-dihydroxy-p-cumate = (2R,3S)-2,3-dihydroxy-2,3-dihydro-p-cumate + NAD(+)
Mass and charge balanced.
Compounds:
- NADH (MNXM10; chebi:57945), C21H27N7O14P2, charge -2, SMILES NC(=O)C1=CN([C@@H]2O[C@H](COP(=O)([O-])OP(=O)([O-])OC[C@H]3O[C@@H](N4C=NC5=C4N=CN=C5N)[C@H](O)[C@@H]3O)[C@@H](O)[C@H]2O)C=CC1
- H(+) (MNXM1; mnx:PROTON), H, charge 1, SMILES [H+]
- 2,3-dihydroxy-p-cumate (MNXM2316; chebi:36647), C10H11O4, charge -1, SMILES CC(C)C1=C(O)C(O)=C(C(=O)[O-])C=C1
- (2R,3S)-2,3-dihydroxy-2,3-dihydro-p-cumate (MNXM2354; chebi:58420), C10H13O4, charge -1, SMILES CC(C)C1=CC=C(C(=O)[O-])[C@@H](O)[C@H]1O
- NAD(+) (MNXM8; chebi:57540), C21H26N7O14P2, charge -1, SMILES NC(=O)C1=CC=C[N+]([C@@H]2O[C@H](COP(=O)([O-])OP(=O)([O-])OC[C@H]3O[C@@H](N4C=NC5=C4N=CN=C5N)[C@H](O)[C@@H]3O)[C@@H](O)[C@H]2O)=C1

The same reaction in each source database:
- KEGG: cis-2,3-Dihydroxy-2,3-dihydro-p-cumate + NAD+ <=> 2,3-Dihydroxy-p-cumate + NADH + H+
- MetaCyc: (2R,3S)-2,3-dihydroxy-2,3-dihydro-p-cumate + NAD+ => H+ + 2,3-dihydroxy-p-cumate + NADH
- Rhea: (2R,3S)-2,3-dihydroxy-2,3-dihydro-p-cumate + NAD(+) = 2,3-dihydroxy-p-cumate + NADH + H(+)
- ModelSEED: NAD + cis-2,3-Dihydroxy-2,3-dihydro-p-cumate = NADH + H+ + 2,3-Dihydroxy-p-cumate

Names: cis-2,3-dihydroxy-2,3-dihydro-p-cumate:NAD+ oxidoreductase; 2,3-dihydroxy-2,3-dihydro-p-cumate dehydrogenase; R05240
EC numbers: 1.3.1.58 (2,3-dihydroxy-2,3-dihydro-p-cumate dehydrogenase)
Source identifiers: KEGG R05240, MetaCyc RXN-665, Rhea 23772, ModelSEED rxn03555
MetaNetX MNXR109416
